MNXR117572: L-asparaginyl-tRNAasn hydrolase

Reaction: L-asparagine + tRNAAsn = an L-asparaginyl-[tRNAAsn] + H2O
Not balanced or not checked.
EC numbers: 3.1.1; 3.1.1.29 (peptidyl-tRNA hydrolase)

The same reaction in each source database:
- MetaCyc RXN-12460 (L-asparaginyl-tRNAasn hydrolase): an L-asparaginyl-[tRNAAsn] + H2O => L-asparagine + tRNAAsn + H+
- ModelSEED rxn22923 (L-asparaginyl-tRNAasn hydrolase; RXN-12460.c): H2O + Charged-ASN-tRNAs = L-Asparagine + ASN-tRNAs
